# palmitoyl[protein] hydrolase
KEGG ortholog K28840
Symbol: LYPLAL1
EC: 3.1.2.22

[Genes in model organisms]
  Homo sapiens (human): LYPLAL1
  Drosophila melanogaster (fruit fly): CG6567
  Rattus norvegicus (rat): Lyplal1
